Pantothenate and coa biosynthesis in an organism that the file does not name
Subsystem of OptFlux repository model iJK849, a genome-scale metabolic model of an organism that the file does not name. It holds 12 reactions.

1. ketol-acid reductoisomerase
   s2acetlac + Nicotinamide adenine dinucleotide phosphate - reduced + H+ <=> dihyd3mebut + Nicotinamide adenine dinucleotide phosphate  (cytosol)

2. 2,3-Dihydroxy-3-methylbutanoate hydro-lyase
   dihyd3mebut => 3me2oxobut + H2O  (cytosol)

3. PANB
   3me2oxobut + mthf + H2O => thf + 2dhp  (mitochondrion)

4. PANE
   2dhp + Nicotinamide adenine dinucleotide phosphate - reduced + H+ <=> Nicotinamide adenine dinucleotide phosphate + pant  (cytosol)

5. ALAB
   3 Aminopropanal C3H8NO + Nicotinamide adenine dinucleotide phosphate + H2O => alab + Nicotinamide adenine dinucleotide phosphate - reduced  (mitochondrion)

6. PANC
   ATP C10H12N5O13P3 + pant + alab => AMP C10H12N5O7P + Diphosphate + pnto  (mitochondrion)

7. COAA
   ATP C10H12N5O13P3 + pnto => ADP C10H12N5O10P2 + D-4'-Phosphopantothenate  (cytosol)

8. COAB
   D-4'-Phosphopantothenate + CTP C9H12N3O14P3 + cys => CMP C9H12N3O8P + Diphosphate + N-((R)-4-Phosphopantothenoyl)-L-cysteine  (cytosol)

9. COAC
   N-((R)-4-Phosphopantothenoyl)-L-cysteine => CO2 + Pantetheine 4'-phosphate  (cytosol)

10. COAD
   Pantetheine 4'-phosphate + ATP C10H12N5O13P3 <=> Dephospho-CoA + Diphosphate  (cytosol)

11. COASY
   ATP C10H12N5O13P3 + Dephospho-CoA => ADP C10H12N5O10P2 + Coenzyme A  (cytosol)

12. LYS5
   Coenzyme A + apoacp => acp + pap  (cytosol)